MNXR103704: RE2626

Reaction: 2 H(+) (MNXM1) + (25R)-3alpha,7alpha,12alpha-trihydroxy-5beta-cholestan-26-oate (MNXM730275) + NADPH (MNXM738702) = NADP(+) (MNXM5) + 3alpha,7alpha,12alpha-trihydroxy-5beta-cholestan-27-al (MNXM867) + H2O (WATER)
Mass and charge balanced.
Compounds:
- H(+) (MNXM1; mnx:PROTON), H, charge 1, SMILES [H+]
- (25R)-3alpha,7alpha,12alpha-trihydroxy-5beta-cholestan-26-oate (MNXM730275; chebi:58734), C27H45O5, charge -1, SMILES C[C@H](CCC[C@@H](C)[C@H]1CC[C@H]2[C@@H]3[C@H](O)C[C@@H]4C[C@H](O)CC[C@]4(C)[C@H]3C[C@H](O)[C@]12C)C(=O)[O-]
- NADPH (MNXM738702; chebi:57783), C21H26N7O17P3, charge -4, SMILES NC(=O)C1=CN([C@@H]2O[C@H](COP(=O)([O-])OP(=O)([O-])OC[C@H]3O[C@@H](N4C=NC5=C4N=CN=C5N)[C@H](OP(=O)([O-])[O-])[C@@H]3O)[C@@H](O)[C@H]2O)C=CC1
- NADP(+) (MNXM5; chebi:58349), C21H25N7O17P3, charge -3, SMILES NC(=O)C1=CC=C[N+]([C@@H]2O[C@H](COP(=O)([O-])OP(=O)([O-])OC[C@H]3O[C@@H](N4C=NC5=C4N=CN=C5N)[C@H](OP(=O)([O-])[O-])[C@@H]3O)[C@@H](O)[C@H]2O)=C1
- 3alpha,7alpha,12alpha-trihydroxy-5beta-cholestan-27-al (MNXM867; biggM:CE4872), C27H46O4, charge 0, SMILES CC(C=O)CCC[C@@H](C)[C@H]1CCC2C3C(C[C@@H](O)[C@@]21C)C1(C)CC[C@H](O)CC1C[C@@H]3O
- H2O (WATER; mnx:WATER), H2O, charge 0, SMILES [H]O[H]

The same reaction in each source database:
- BiGG RE2626C (RE2626): 2 H+ + Nicotinamide adenine dinucleotide phosphate - reduced + 3alpha,7alpha,12alpha-Trihydroxy-5beta-cholestanoate = H2O H2O + Nicotinamide adenine dinucleotide phosphate + 3alpha,7alpha,12alpha-trihydroxy-5beta-cholestan-27-al
- BiGG RE2626M: 2 H+ + Nicotinamide adenine dinucleotide phosphate - reduced + 3alpha,7alpha,12alpha-Trihydroxy-5beta-cholestanoate = H2O H2O + Nicotinamide adenine dinucleotide phosphate + 3alpha,7alpha,12alpha-trihydroxy-5beta-cholestan-27-al
